Regulon: L10_leader regulon
Species: Lactobacillus johnsonii NCC 533
Database: RegPrecise 3
Biological process: Ribosome biogenesis
Regulator family: RF00557
Regulog: L10_leader - Lactobacillaceae
Regulator type: RNA regulatory element
Size: 2 genes in 1 operons
Method: comparative genomics reconstruction; positions are relative to the first gene's start codon

Regulated operons:
- rplJ-rplL. Element: TTGTACAGTAAATTC... at -160 (score 78.9). Genes: rplJ (LJ0415): 50S ribosomal protein L10; rplL (LJ0416): LSU ribosomal protein L7/L12 (P1/P2).
